Drug: Cefetecol (USAN)
KEGG drug D03425

Properties
- Formula: C20H17N5O9S2. 4H2O
- Exact mass: 607.0890
- Mol weight: 607.57

Efficacy
- Antibacterial, Cell wall biosynthesis inhibitor

Targets
- penicillin binding protein

Pathways of the targets
- Peptidoglycan biosynthesis (ko00550)

Class
- Antibacterial
- DG01710  beta-Lactam antibiotic
- DG01714  Cephalosporin skeleton group
- DG01488  Cephem
- DG01804  Oxyimino beta-lactam

Classification
- Drug groups > Antibacterial > DG01710  beta-Lactam antibiotic > DG01714  Cephalosporin skeleton group > DG01488  Cephem
- Drug groups > Antibacterial > DG01804  Oxyimino beta-lactam
- Antimicrobials > Antibacterials > Cell wall biosynthesis inhibitor, beta-lactam > Other cephalosporin

Comment
- Cphalosporins

Cross-references
- CAS: 127182-67-6
- PubChem: 17397565
- LigandBox: D03425
